An enzyme

## Reaction
geranylgeranyl diphosphate = tsukubadiene + diphosphate

## Reactions in KEGG
Geranylgeranyl diphosphate <=> Tsukubadiene + Diphosphate (R11824)

## Substrates
geranylgeranyl diphosphate

## Products
tsukubadiene; diphosphate

Name of this enzyme: tsukubadiene synthase
EC 4.2.3.159
Class: Lyases > Carbon-oxygen lyases > Acting on phosphates
Systematic name: geranylgeranyl-diphosphate diphosphate-lyase (cyclizing, tsukubadiene-forming)

## Comment
The synthesis of the diterpene tsukubadiene has been shown to occur in the Actinobacterium Streptomyces tsukubaensis.

## Orthologs
tsukubadiene synthase (K25134)

## History
EC 4.2.3.159 created 2017

## References
Yamada Y et al. Novel terpenes generated by heterologous expression of bacterial terpene synthase genes in an engineered Streptomyces host. J Antibiot (Tokyo) 68:385-94 (2015) PMID:25605043
Rabe P et al. Mechanistic Investigations of Two Bacterial Diterpene Cyclases: Spiroviolene Synthase and Tsukubadiene Synthase. Angew Chem Int Ed Engl 56:2776-2779 (2017) PMID:28146322
